Organism: Bacillus cereus (strain AH820)

Sub-pathway: heme O from protoheme
Step 1 of 1: Protoheme IX farnesyltransferase, gene ctaB (BCAH820_3960), UniProt B7JK33, EC 2.5.1.141
  heme b + (2E,6E)-farnesyl diphosphate + H2O = Fe(II)-heme o + diphosphate [RHEA:28070]
  Location: Cell membrane; Multi-pass membrane protein
  Evidence for the pathway: by sequence model

Pathway: heme O biosynthesis (porphyrin-containing compound metabolism) in Bacillus cereus (strain AH820).
